A compound

## Properties
* Formula: C13H8O2
* Exact mass: 196.0524
* Mol weight: 196.20

## Reactions
* 4-(3-Hydroxy-2-naphthyl)-2-oxobut-3-enoic acid <=> this compound (R07693)

## Pathways
* Polycyclic aromatic hydrocarbon degradation (map00624)

This compound is 6,7-Benzocoumarin.
KEGG compound C16211

## Cross-references
* PubChem: 47205519
* ChEBI: 80382
* NIKKAJI: J883.001K
